Relations of Homo sapiens FGFR3 in PhosphoSitePlus, through Pathway Commons

FGFR3 changes the state of STAT1 [PMID 8197134, 9153303, 9724754, 10542198, 10645003, 10748192 and 133 more].
FGFR3 controls phosphorylation of CILK1 [PMID 25171405, 30782830]; CTNNB1 [PMID 15371335, 17052462, 17318191, 20026641, 21237163, 22558232 and 6 more]; GLO1 [PMID 34838714]; PTEN [PMID 11948419, 19345329, 22891331]; RPS6KA3 [PMID 16946300, 17785202, 18156174, 22115753, 23012246, 25014166]; STAT1 [PMID 8197134, 9153303, 9724754, 10542198, 10645003, 10748192 and 131 more]; TET2 [PMID 33097695].